Curated lipid reactions of one Rattus norvegicus enzyme (SwissLipids):

1. (R)-carnitine + hexadecanoyl-CoA => CoA + (S)-palmitoylcarnitine (RHEA:12662)

The entry described above is Cpt1a (Carnitine O-palmitoyltransferase 1, liver isoform, P32198), Rattus norvegicus.